Caption: . Mutant KRAS two way activation of the MAPK and PI3K pathway.
Paper: BRAF vs RAS oncogenes: are mutations of the same pathway equal? differential signalling and therapeutic implications. Eftychia Oikonomou, et al. Oncotarget. 2014 Dec;5(23):11752-11777. PMC4322985, F2
Pathway figure: BRAF vs RAS oncogenes: are mutations of the same pathway equal? differential signalling and therapeutic implications
